Drug: Edoxudine (USAN/INN)
KEGG drug D03956

Properties
  Formula: C11H16N2O5
  Exact mass: 256.1059
  Mol weight: 256.25

Efficacy
  Antiviral, DNA polymerase inhibitor

Targets
  Herpesvirus DNA polymerase

Pathways of the targets
  Viral replication (ko03240)

Class
  Antiviral
  DG02840  Anti-herpesvirus agent

Classification
  Anatomical Therapeutic Chemical (ATC) classification > D DERMATOLOGICALS > D06 ANTIBIOTICS AND CHEMOTHERAPEUTICS FOR DERMATOLOGICAL USE > D06B CHEMOTHERAPEUTICS FOR TOPICAL USE > D06BB Antivirals > D06BB09 Edoxudine
  Drug groups > Antiviral > DG02840  Anti-herpesvirus agent
  Antimicrobials > Antivirals > Genome replication inhibitor > Herpesvirus DNA polymerase inhibitor

Comment
  ATC code: D06BB09

Cross-references
  CAS: 15176-29-1
  PubChem: 47205943
  LigandBox: D03956
  J-GLOBAL: J975J
